Tamoxifen metabolic pathway
Treating ER-positive breast cancer: a review of the current FDA-approved SERMs and SERDs and their mechanisms of action. Nayoung Kim, et al. Oncol Rev. 2025;19(NA). PMC12018393, F4

Tamoxifen metabolic pathway. The major metabolites of tamoxifen: 4-hydroxy tamoxifen (afimoxifene), and 4-hydroxy, N-desmethyl tamoxifen (endoxifen), are shown, as well as the metabolite N-desmethyltamoxifen (NDM-tamoxifen). The primary active tamoxifen metabolite, endoxifen, is highlighted in blue and NDM-tamoxifen, the major circulating metabolite, is highlighted in red. The conversion of tamoxifen to NDM-tamoxifen constitutes approximately 92% of tamoxifen metabolism, whereas the pathway through 4-OHT represents about 7%. The key cytochrome P450 (CYP) enzymes involved in bioconversion are highlighted alongside the other cytochrome P450 isoenzymes. CYP3A4/5 catalyzes the N-demethylation of tamoxifen to produce NDM-tamoxifen, which is subsequently 4-hydroxylated by CYP2D6 to generate endoxifen. Tamoxifen is converted to afimoxifene by enzymes such as CYP2D6 and CYP2C9 and is further metabolized into endoxifen primarily via CYP3A enzymes. Afimoxifene and endoxifen are converted into excretable forms via sulfotransferase and UDP-glucuronosyltransferase enzymes (92, 93, 99, 100). Figure adapted from (97)

Possible Homo sapiens genes, matched automatically to the figure's text: CYP3A4, CYP2D6, CYP2C9
